EC 4.1.2.27: sphinganine-1-phosphate aldolase (BRENDA) (part 4 of 4)
Reaction: sphinganine 1-phosphate = Phosphoethanolamine + palmitaldehyde

Custodio, R.; McLean, C.J.; Scott, A.E.; Lowther, J.; Kennedy, A.; Clarke, D.J.; Campopiano, D.J.; Sarkar-Tyson, M.; Brown, A.R. Characterization of secreted sphingosine-1-phosphate lyases required for virulence and intracellular survival of Burkholderia pseudomallei (2016), Mol. Microbiol., 102, 1004-1019 .
Organisms: Burkholderia pseudomallei, Burkholderia pseudomallei K96243, Burkholderia thailandensis
Natural substrates and products: sphinganine 1-phosphate => phosphoethanolamine + palmitaldehyde [Burkholderia pseudomallei, Burkholderia thailandensis, Burkholderia pseudomallei K96243]
Inhibitors (-): not inhibited by D-erythro-sphingosine [Burkholderia pseudomallei, Burkholderia thailandensis]
Function: malfunction (enzyme-deficient mutants display impaired intracellular replication in murine macrophages (associated with an inability to evade the maturing phagosome)) [Burkholderia pseudomallei, Burkholderia thailandensis]; physiological function (the enzyme plays a critical role in virulence and is required for intracellular survival) [Burkholderia pseudomallei, Burkholderia thailandensis]
Subunits: x * 60000, FLAG-tagged enzyme, SDS-PAGE [Burkholderia pseudomallei, Burkholderia thailandensis]
Names used: S1P lyase [Burkholderia pseudomallei, Burkholderia thailandensis]; S1PL [Burkholderia pseudomallei, Burkholderia thailandensis]; sphingosine-1-phosphate lyase [Burkholderia pseudomallei, Burkholderia thailandensis]

Zhang, H.; Jin, X.; Huang, L.; Hong, Y.; Zhang, Y.; Ouyang, Z.; Li, X.; Song, F.; Li, D. Molecular characterization of rice sphingosine-1-phosphate lyase gene OsSPL1 and functional analysis of its role in disease resistance response (2014), Plant Cell Rep., 33, 1745-1756 .
Organisms: Oryza sativa
Natural substrates and products: sphinganine 1-phosphate -> phosphoethanolamine + palmitaldehyde
Expression: down-regulated (enzyme expression is down-regulated in rice plants after treatments with salicylic acid, benzothiadiazole and 1-amino cyclopropane-1-carboxylic acid); up-regulated (enzyme expression is induced by infection with a virulent strain of Magnaporthe oryzae)
Source tissue: seedling
Cloning: expressed in Nicotiana tabacum
Names used: sphingosine-1-phosphate lyase; SPL1

Abu Khweek, A.; Kanneganti, A.; Guttridge D, D.C.; Amer, A.O. The sphingosine-1-phosphate lyase (LegS2) contributes to the restriction of Legionella pneumophila in murine macrophages (2016), PLoS ONE, 11, e0146410 .
Organisms: Legionella pneumophila, Legionella pneumophila JR32
Natural substrates and products: sphinganine 1-phosphate -> phosphoethanolamine + palmitaldehyde [Legionella pneumophila, Legionella pneumophila JR32]
Function: malfunction (the absence of the enzyme is associated with reduced NF-kappaB activation and atypical morphology of mitochondria) [Legionella pneumophila]
Names used: LegS2 [Legionella pneumophila]; SPL [Legionella pneumophila]

Schuemann, J.; Grevot, A.; Ledieu, D.; Wolf, A.; Schubart, A.; Piaia, A.; Sutter, E.; Cote, S.; Beerli, C.; Pognan, F.; Billich, A.; Moulin, P.; Walker, U.J. Reduced activity of sphingosine-1-phosphate lyase induces podocyte-related glomerular proteinuria, skin irritation, and platelet activation (2015), Toxicol. Pathol., 43, 694-703 .
Organisms: Mus musculus, Rattus norvegicus
Natural substrates and products: sphinganine 1-phosphate -> phosphoethanolamine + palmitaldehyde [Mus musculus, Rattus norvegicus]
Inhibitors (-): [(4-benzyl-phthalazin-1-yl)-2-methylpiperazin-1-yl]-nicotinonitrile [Mus musculus, Rattus norvegicus]
Function: malfunction (enzyme inhibition causes protein-losing glomerulopathy due to podocyte dysfunction, skin irritation, and platelet activation and may also be associated with pathological alterations in other tissues such as lung, liver, thymus, and the red blood cell system) [Mus musculus, Rattus norvegicus]
Names used: S1P lyase [Mus musculus, Rattus norvegicus]; sphingosine-1-phosphate lyase [Mus musculus, Rattus norvegicus]

Sunter, G.; Enver, E.O.; Akbarzade, A.; Turan, S.; Vatansever, P.; Gunal, D.I.; Haklar, G.; Bereket, A.; Agan, K.; Guran, T. Acquired modification of sphingosine-1-phosphate lyase activity is not related to adrenal insufficiency (2018), BMC Neurol., 18, 48.
Organisms: Homo sapiens
Protein: SGPL1 (O95470)
Function: drug target (sphingosine-1-phosphate lyase is therapeutically inhibited by fingolimod which is an oral drug for relapsing multiple sclerosis (MS). Modification and inhibition of sphingosine-1-phosphate lyase activity by the long-term therapeutic use of fingolimod is safe for the adrenal function in adult patients with MS); malfunction (congenital sphingosine-1-phosphate lyase deficiency due to biallelic mutations in SGPL1 gene is described in association with primary adrenal insufficiency and steroid-resistant nephrotic syndrome)
Names used: S1P lyase; sphingosine-1-phosphate lyase

Uranbileg, B.; Kurano, M.; Kano, K.; Sakai, E.; Arita, J.; Hasegawa, K.; Nishikawa, T.; Ishihara, S.; Yamashita, H.; Seto, Y.; Ikeda, H.; Aoki, J.; Yatomi, Y. Sphingosine 1-phosphate lyase facilitates cancer progression through converting sphingolipids to glycerophospholipids (2022), Clin. Transl. Med., 12, e1056.
Organisms: Homo sapiens
Protein: SGPL1 (O95470)
Function: drug target (pharmacological inhibition of sphingosine 1-phosphate lyase prevents the progression of cancer); metabolism (sphingosine 1-phosphate lyase facilitates cancer progression through converting sphingolipids to glycerophospholipids. Overexpression of sphingosine 1-phosphate lyase in Colon 26 cells results in elevated levels of lysophosphatidylinositol and lysophosphatidylglycerol, which are agonists of GPR55. Sphingosine 1-phosphate lyase overexpression-enhanced cell proliferation is inhibited by GPR55 silencing. Contribution of sphingosine 1-phosphate lyase and glycerolyssphingosine 1-phosphate lyase to tumour progression depending on levels of sphingosine 1-phosphate lyase and GPR55. The underlying mechanisms for the SPL-mediated cancer progression are the activation of p38 and mitochondrial function through the lysophosphatidylinositol, lysophosphatidylglycerol-GPR55 axis and the suppression of autophagy in a GPR55-independent manner)
Source tissue: colorectal cancer cell; esophageal cancer cell; hepatoma cell
Names used: sphingosine 1-phosphate lyase

Tang, Y.; Ploetz, T.; Graeler, M.H.; Gurgul-Convey, E. Sphingosine-1 phosphate lyase regulates sensitivity of pancreatic beta-cells to lipotoxicity (2021), Int. J. Mol. Sci., 22, 10893.
Organisms: Homo sapiens
Protein: SGPL1 (O95470)
Natural substrates and products: sphinganine 1-phosphate => phosphoethanolamine + palmitaldehyde
Function: metabolism (key enzyme of the sphingolipid pathway. The enzyme regulates sensitivity of pancreatic beta-cells to lipotoxicity. Overexpression of sphingosine-1 phosphate lyase in INS1E cells (INS1E-SPL), which are characterized by a moderate basal expression level of sphingosine-1 phosphate lyase, results in an acceleration of palmitate-mediated cell viability loss, proliferation inhibition and induction of oxidative stress. Sphingosine-1 phosphate lyase overexpression affects the mRNA expression of ER stress markers and mitochondrial chaperones)
Cloning: overexpression of human enzyme in rat insulin-secreting INS1E cells
Names used: sphingosine-1 phosphate lyase

Saba, J.D. Fifty years of lyase and a moment of truth sphingosine phosphate lyase from discovery to disease (2019), J. Lipid Res., 60, 456-463.
Organisms: Homo sapiens
Protein: SGPL1 (O95470)
Natural substrates and products: sphinganine 1-phosphate => phosphoethanolamine + palmitaldehyde
Cofactors: pyridoxal 5'-phosphate (a pyridoxal-phosphate protein)
Function: malfunction (inactivation causes product depletion and accumulation of upstream sphingolipid intermediates); malfunction (recessive mutations in the human sphingosine phosphate lyase gene SGPL1 are identified as the cause of a novel inborn error of metabolism associated with nephrosis, endocrine defects, immunodeficiency, acanthosis, and neurological problems); metabolism (final enzyme in the sphingolipid degradative pathway. The enzyme guards the sole exit point of sphingolipid metabolism); physiological function (the main substrate of the reaction, sphingosine-1-phosphate, is a bioactive lipid that controls immune-cell trafficking, angiogenesis, cell transformation, and other fundamental processes. The products of the sphingosine phosphate lyase reaction contribute to phospholipid biosynthesis and programmed cell-death activation)
Names used: sphingosine phosphate lyase; SPL